Regulated entity: PLOD1
Type: protein
Organism: Homo sapiens
Identifier: Q02809
Protein name: Procollagen-lysine,2-oxoglutarate 5-dioxygenase 1

Curated causal relations that act on it:
- minoxidil (chemical) represses the expression of PLOD1 by chemical inhibition.
  Evidence (PMID 30481795; Mus musculus, lung): treatment with minoxidil repressed the expression of the PLOD1, PLOD2, and PLOD3 genes and their encoded LH proteins, it exerted the most profound effects on PLOD1/LH1,